A KEGG ortholog group

Pathways:
- MAPK signaling pathway (map04010)
- Serotonergic synapse (map04726)
- Parkinson disease (map05012)
- Fluid shear stress and atherosclerosis (map05418)

Functional classification:
- KEGG Orthology (KO) > Brite Hierarchies > Protein families: metabolism > Protein phosphatases and associated proteins
- Enzymes > 3. Hydrolases > 3.1  Acting on ester bonds > 3.1.3  Phosphoric-monoester hydrolases > 3.1.3.16  protein-serine/threonine phosphatase
- Enzymes > 3. Hydrolases > 3.1  Acting on ester bonds > 3.1.3  Phosphoric-monoester hydrolases > 3.1.3.48  protein-tyrosine-phosphatase
- Protein phosphatases and associated proteins > Protein tyrosine phosphatases (PTPs) > Class I PTPs (Dual specificity phosphatases) > MAPK phosphatases

Name of this ortholog: dual specificity protein phosphatase 1
KEGG ortholog K21278
Symbol: DUSP1
EC: 3.1.3.16, 3.1.3.48

Genes in model organisms:
- Homo sapiens (human): DUSP1
- Mus musculus (house mouse): Dusp1
- Rattus norvegicus (rat): Dusp1
- Danio rerio (zebrafish): dusp1

Cross-references:
- GO: 0017017 0004725

References:
- Keyse SM and Emslie EA. Oxidative stress and heat shock induce a human gene encoding a protein-tyrosine phosphatase. Nature 359:644-7 (1992) PMID:1406996
